transcription factor SPEECHLESS
KEGG ortholog K20558
Symbol: SPCH

## Pathways
  MAPK signaling pathway - plant (map04016)

## Functional classification
  KEGG Orthology (KO) > Brite Hierarchies > Protein families: genetic information processing > Transcription factors
  Transcription factors > Eukaryotic type > Basic helix-loop-helix (bHLH) > HLH domain only

## Genes in model organisms
  Arabidopsis thaliana (thale cress): SPCH
  Oryza sativa japonica (Japanese rice): 107276250, 9268477

## References
  MacAlister CA et al. Transcription factor control of asymmetric cell divisions that establish the stomatal lineage. Nature 445:537-40 (2007) doi:10.1038/nature05491
